CDK5R2 (cyclin-dependent kinase 5, regulatory subunit 2 (p39))
Signalling relations curated in SPIKE. Organism: Homo sapiens.

- Interacts with: CHN1 (Y2H) [PMID 15013773]; ACTN1 (IP) [PMID 16713569]